# Catheduline E2
KEGG compound C09935

Properties
  Formula: C38H40N2O11
  Exact mass: 700.2632
  Mol weight: 700.73

Cross-references
  CAS: 61231-06-9
  PubChem: 12121
  ChEBI: 3471
  KNApSAcK: C00001967
  J-GLOBAL: J2.771.375K
